NAD(+) biosynthesis in Helicobacter acinonychis (strain Sheeba)

Class: Cofactor biosynthesis

Sub-pathway: NAD(+) from deamido-NAD(+) (ammonia route)
Step 1 of 1: NH(3)-dependent NAD(+) synthetase, gene nadE (Hac_0991), UniProt Q17X65, EC 6.3.1.5
  deamido-NAD(+) + NH4(+) + ATP = AMP + diphosphate + NAD(+) + H(+) [RHEA:21188]
  Function: Catalyzes the ATP-dependent amidation of deamido-NAD to form NAD. Uses ammonia as a nitrogen source.
  Evidence for the pathway: by sequence model
